GEFs (guanine nucleotide exchange factors)
Signalling relations curated in SPIKE. Organism: Homo sapiens.
Guanine nucleotide exchange factors (GEFs) activate monomeric GTPases by stimulating the release of guanosine diphosphate (GDP) to allow binding of guanosine triphosphate (GTP). A variety of unrelated structural domains have been shown to exhibit guanine nucleotide exchange activity. Some GEFs can activate multiple GTPases while others are specific to a single GTPase.

Family with members: RASGRP2, RASGRF1, EEF1D, RASGRP3, RASGRF2, PLEKHG5, RABGEF1, RAB3IL1, ARHGEFs, IQSEC2, DOCK11, PSD4, SERGEF, ARFGEF1, RAPGEF2, ARFGEF2, PLEKHG6, SOS1/2, SPATA13, PSD3, PLEKHG2, DOCK9, RAPGEF6, RAPGEF1, VAVs, RAPGEF5, RAPGEF4, RALGPS2, RASGRP1, RAPGEF3, RALGPS1, RAPGEFL1, GBF1, RABIF, RAL-GEFs, RASGEFs